Pathway figure: Fate of acetyl-CoA in anabolism and catabolism
Paper: Dynamic Metabolic Rewiring Enables Efficient Acetyl Coenzyme A Assimilation in Paracoccus denitrificans. Katharina Kremer, et al. mBio. 2019 Jul-Aug;10(4):e00805-19. PMC6747724, FIG 1

Caption: Fate of acetyl-CoA in anabolism and catabolism. Acetyl-CoA is either oxidized to CO2 in the tricarboxylic acid (TCA) cycle to generate reducing equivalents and ATP/GTP or assimilated into biomass. Two acetyl-CoA assimilation pathways are present in bacteria, the ethylmalonyl-CoA pathway (A) and the glyoxylate cycle (B). Reaction balances of the individual pathways are shown on the bottom. Note that the activation of acetate to acetyl-CoA requires the hydrolysis of one ATP into AMP and PPi (not included in balance). Key reactions of the individual pathways are indicated in dashed boxes. Genes encoding the individual enzymes of the EMCP and GC are named according to the nomenclature established for Rhodobacter sphaeroides 2.4.1 and Escherichia coli K-12, respectively. The corresponding enzyme names and open reading frames in P. denitrificans are listed in .
